Automatic matches of the figure's words to Homo sapiens gene names (unchecked): TLR4, MYD88, LPCAT2

Caption: A proposed scheme of the molecular mechanism underlying LPCAT2 activation. The results of the present study indicate that LPCAT2 phosphorylation under LPS stimulation depends on the MyD88 (myeloid differentiation primary response gene 88), TAK1, p38α, and MK2 signaling pathway. Ser34 is the only phosphorylated site of LPCAT2 that enhances its catalytic activities. ER, endoplasmic reticulum.
Paper: Phosphorylation of Lysophosphatidylcholine Acyltransferase 2 at Ser34 Enhances Platelet-activating Factor Production in Endotoxin-stimulated Macrophages. Ryo Morimoto, et al. J Biol Chem. 2010 Sep 24;285(39):29857-29862. PMC2943291, F6
Pathway figure: Proposed scheme of the molecular mechanism underlying LPCAT2 activation
